Reaction: 2 an oxidized b-type cytochrome (MNXM726594) + 7-dehydrocholesterol (MNXM730454) + 2 H2O (WATER) = 2 a reduced b-type cytochrome (MNXM726611) + O2 (MNXM735438) + lathosterol (MNXM810)
Not balanced or not checked.
Compounds:
- an oxidized b-type cytochrome (MNXM726594; metacycM:Cytochromes-B-Oxidized), C34H30FeN4O4*, charge -1, SMILES [*][Fe-]123N4C5=CC6=[N+]1C(=CC1=C(C=C)C(C)=C(C=C7C(C)=C(CCC(=O)[O-])C(=[N+]72)C=C4C(CCC(=O)[O-])=C5C)N13)C(C)=C6C=C
- 7-dehydrocholesterol (MNXM730454; chebi:17759), C27H44O, charge 0, SMILES CC(C)CCC[C@@H](C)[C@H]1CC[C@H]2C3=CC=C4C[C@@H](O)CC[C@]4(C)[C@H]3CC[C@]12C
- H2O (WATER; mnx:WATER), H2O, charge 0, SMILES [H]O[H]
- a reduced b-type cytochrome (MNXM726611; metacycM:Cytochromes-B-Reduced), C34H30FeN4O4*, charge -2, SMILES [*][Fe-2]123N4C5=CC6=[N+]1C(=CC1=C(C=C)C(C)=C(C=C7C(C)=C(CCC(=O)[O-])C(=[N+]72)C=C4C(CCC(=O)[O-])=C5C)N13)C(C)=C6C=C
- O2 (MNXM735438; chebi:15379), O2, charge 0, SMILES O=O
- lathosterol (MNXM810; chebi:17168), C27H46O, charge 0, SMILES CC(C)CCC[C@@H](C)[C@H]1CC[C@H]2C3=CC[C@H]4C[C@@H](O)CC[C@]4(C)[C@H]3CC[C@]12C

The same reaction in each source database:
- MetaCyc: lathosterol + 2 a ferrocytochrome b5 + dioxygen + 2 H+ => 7-dehydrocholesterol + 2 a ferricytochrome b5 + 2 H2O

Names: Delta(7)-sterol 5(6)-desaturase
EC numbers: 1.14.19.20 (Delta(7)-sterol 5(6)-desaturase)
Source identifiers: MetaCyc 1.14.21.6-RXN
MetaNetX MNXR149812
